Kynurenic acid (KYNA)-mediated pathways of inflammatory signaling
Kynurenic Acid: The Janus-Faced Role of an Immunomodulatory Tryptophan Metabolite and Its Link to Pathological Conditions. Elisa Wirthgen, et al. Front Immunol. 2017;8:1957. PMC5770815, F2

Kynurenic acid (KYNA)-mediated pathways of inflammatory signaling. Pro-inflammatory cytokines induce the expression of indolamine (IDO) enzyme via STAT, AP1, IRF1, and NF-κB transcription factor activation. KYNA is formed by the IDO-dependent canonical pathway or by an alternative route through direct kynurenine (KYN) or tryptophan (TRP) transformation by reactive oxygen species (ROS). On the other hand, KYNA as a free radical scavenger decreases ROS level. KYNA binds and activates G-protein-coupled receptor 35 (GPR35)-reducing cAMP and calcium (Ca2+) levels in cells. Activation of GPR35 by KYNA may also inhibit phosphorylation of protein kinase B (AKT), extracellular signal-regulated kinase (ERK), and p38 mitogen-activated protein kinase (p38), as well as increasing the level of β-catenin. All of these cellular responses probably decrease activation of relevant inflammatory transcription factors, such as NF-κB and AP1. Therefore, reduced induction of tumor necrosis factor α (TNF), high-mobility group box 1 (HMBG1), interleukin 4 (IL4), α defensin (α-Def), and inducible nitric oxide synthase (iNOS) have frequently been observed in response to KYNA treatment. Recruitment of arrestin β2 (ARRB2) to GPR35 is necessary for internalization and desensitization of the KYNA-activated receptor. Binding of KYNA to the aryl hydrocarbon receptor (AhR) receptor leads to recruitment of the AHR nuclear translocator (ARNT) and induction of IL6 expression. Interaction of the KYNA–AhR complex with NF-κB may also be involved in the induction of IL6. Furthermore, ligand-activated AhR initiates the proto-oncogene tyrosine-protein kinase Src activation and, thereby, the phosphorylation (P) of IDO. Phosphorylated IDO induces the expression of transforming growth factor β1 (TGFβ). NF-κB, nuclear factor κ-light-chain-enhancer of activated B cells; AP1, activator protein 1; STAT, signal transducer and activator of transcription; IRF, interferon-regulatory factor; G, G protein.

Automatic matches of the figure's words to Homo sapiens gene names (unchecked): GPR35, CTNNB1, SRC, AHR, ARRB2, TNF, IL4, IRF1, IL6, ARNT
